A biochemical reaction

Equation:
Geranylgeranyl diphosphate + NADPH + H+ <=> Dihydrogeranylgeranyl diphosphate + NADP+

Compounds:
NADPH (C00005, C21H30N7O17P3)
NADP+ (C00006, C21H29N7O17P3)
H+ (C00080, H)
Geranylgeranyl diphosphate (C00353, C20H36O7P2)
Dihydrogeranylgeranyl diphosphate (C17439, C20H38O7P2)

Substrate-product pairs:
NADPH / NADP+ (RC00001)
Geranylgeranyl diphosphate / Dihydrogeranylgeranyl diphosphate (RC00212)

The reaction described above: dihydrogeranylgeranyl-diphosphate:NADP+ oxidoreductase
KEGG reaction R08754

Enzymes:
(EC 1.3.1.-)

Orthologs:
geranylgeranyl diphosphate/geranylgeranyl-bacteriochlorophyllide a reductase (chlP, bchP, K10960): Arabidopsis AT1G74470
